Tfr2 (MGI:MGI:1354956)
GO-CAM causal activity model. Organism: Mus musculus.

Annotated activities:
- Tfr2 acts causally upstream of or within intracellular iron ion homeostasis [PMID 10681454]
- Tfr2 acts causally upstream of or within multicellular organismal-level iron ion homeostasis [PMID 22960056]
- Tfr2 has transferrin receptor activity [PMID 10681454]
Other statements:
- Tfr2 (located in membrane) [PMID 10681454]